Regulog: AgaR - Shewanellaceae
Species: Shewanellaceae
Database: RegPrecise 3
Biological process: N-acetylgalactosamine utilization
Effector: N-acetylgalactosamine-6-phosphate; Galactosamine-6-phosphate
Regulator family: DeoR
Regulator type: Transcription factor
Regulation mode: repressor
Genomes: Shewanella sp MR-4 (8 genes); Shewanella sp MR-7 (8 genes); Shewanella sp ANA-3 (8 genes); Shewanella amazonensis SB2B (8 genes)
Most common sites: GAAACTTTTTGAAAG, GAAAGTGTTTGAAAG, GAAAGTGTTTGAAGG, GAAAGAAAATAAAAG, GAAACCTATTGAAAG

Regulated gene orthologs, most conserved first:
- omp_aga (TonB-dependent receptor possibly related to N-acetylgalactosamine uptake through the outer membrane): 4 of 4 genomes (Shewmr4_2537, Shewmr7_2604, Shewana3_2703, Sama_1192)
- agaR (Transcriptional repressor of N-acetylgalactosamine utilization, DeoR family): 4 of 4 genomes (Shewmr4_2536, Shewmr7_2603, Shewana3_2702, Sama_1193)
- agaO (Secreted alpha-N-acetylgalactosaminidase (EC 3.2.1.49), GH109 family): 4 of 4 genomes (Shewmr4_2535, Shewmr7_2602, Shewana3_2701, Sama_1194)
- agaZ (Tagatose-6-phosphate kinase (EC 2.7.1.144)): 4 of 4 genomes (Shewmr4_2534, Shewmr7_2601, Shewana3_2700, Sama_1195)
- agaS (Galactosamine-6-phosphate isomerase (EC 5.3.1.-)): 4 of 4 genomes (Shewmr4_2533, Shewmr7_2600, Shewana3_2699, Sama_1196)
- agaK (N-acetylgalactosamine kinase, ROK-type (EC 2.7.1.157)): 4 of 4 genomes (Shewmr4_2532, Shewmr7_2599, Shewana3_2698, Sama_1197)
- agaA-II (N-acetylgalactosamine-6-phosphate deacetylase, alternative (EC 3.5.1.25)): 4 of 4 genomes (Shewmr4_2531, Shewmr7_2598, Shewana3_2697, Sama_1198)
- agaP (Predicted N-acetylgalactosamine permease, GGP family): 4 of 4 genomes (Shewmr4_2530, Shewmr7_2597, Shewana3_2696, Sama_1199)
